LTBP2: pathway-derived functional interactions
Reactome functional interaction network. Organism: Homo sapiens.

LTBP2 is acted on by [expression control] FOS, JUN.